Canonical pathway analysis for genes determining cellular responsiveness to As2O3 using Ingenuity Pathway Analysis
Multifactorial Modes of Action of Arsenic Trioxide in Cancer Cells as Analyzed by Classical and Network Pharmacology. Mona Dawood, et al. Front Pharmacol. 2018;9:143. PMC5835320, FIGURE 7

Text mining of the figure suggests these Homo sapiens genes: CP, ANXA3, MRPL37, RBBP4, ACAA2, ATAT1, NXN, SDC1, RYR3, EPB41L1, ARHGAP19, SPDEF, DNAJC8, SH3BP2, MYC, CNTRL, BACH2, CPD, IKZF1, NFKB1, ID1, IRF2, COASY, BTN2A1, TCF19, CMTM4, TCF7L2, IGFBP1, ABCC2, ABLIM1, AURKB, NDC80, GULP1, ASAP2, ACTR2, PKP3, CDS2, EGFR, SF3A1, PRR3, GCA, RHO, ME1, CCND1, PLPP2
